Glutathione (part 6 of 7)
Mus musculus, Comparative Toxicogenomics Database, MeSH D005978

- naringin inhibits the reaction [[Doxorubicin affects glutathione metabolic process] which results in decreased abundance of Glutathione], in Liver (PMID 36811345)
- naringin inhibits the reaction [[Nanotubes, Carbon affects glutathione metabolic process] which results in decreased abundance of Glutathione], in Islets of Langerhans (PMID 29658312)
- [N-butyloxycarbonyl-methionyl-aspartyl-glycyl-cysteinyl-glutamyl-leucine affects glutathione metabolic process] which results in increased abundance of Glutathione, in RAW 264.7 Cells, Macrophages (PMID 37075931)
- NFATC4 protein affects the reaction [[Ethanol affects glutathione metabolic process] which results in decreased abundance of Glutathione], in Liver (PMID 34192554)
- NFE2L2 protein affects the reaction [[Ozone affects glutathione metabolic process] which results in increased abundance of Glutathione], in Lung (PMID 23766849)
- NFE2L2 protein affects the reaction [ruscogenin inhibits the reaction [[IL1B protein affects glutathione metabolic process] which results in decreased abundance of Glutathione]], in Cartilage, Chondrocytes, Cells, Cultured (PMID 38122922)
- NFE2L2 protein promotes the reaction [tetramethylpyrazine inhibits the reaction [[Carbon Tetrachloride affects glutathione metabolic process] which results in decreased abundance of Glutathione]], in Liver (PMID 27477297)
- [[NGF protein co-treated with perfluorooctane sulfonic acid] affects glutathione metabolic process] which results in increased abundance of Glutathione, in PC12 Cells (PMID 33309997)
- Niacinamide inhibits the reaction [[Acetaminophen affects glutathione metabolic process] which results in decreased abundance of Glutathione], in Liver (PMID 33949241)
- Niacin inhibits the reaction [[Rotenone affects glutathione metabolic process] which results in decreased abundance of Glutathione], in Brain (PMID 31820278)
- [nickel chloride affects glutathione metabolic process] which results in decreased abundance of Glutathione, in Liver (PMID 34921910)
- [nickel monoxide results in increased glutathione metabolic process] which results in decreased abundance of Glutathione, in Lung (PMID 35061333)
- Nicorandil inhibits the reaction [[Folic Acid affects glutathione metabolic process] which results in decreased abundance of Glutathione], in Kidney (PMID 33404076)
- [Nicotine affects glutathione metabolic process] which results in decreased abundance of Glutathione, in Liver (PMID 19778253)
- [Nicotine affects glutathione metabolic process] which results in decreased abundance of Glutathione, in Spleen (PMID 19778253)
- nilotinib inhibits the reaction [[[Galactosamine co-treated with lipopolysaccharide, Escherichia coli O111 B4] affects glutathione metabolic process] which results in decreased abundance of Glutathione], in Liver (PMID 28125915)
- [[NR1I2 protein affects the susceptibility to 2,4,5,2',4',5'-hexachlorobiphenyl] which affects glutathione metabolic process] which results in decreased abundance of Glutathione, in Erythrocytes (PMID 32352317)
- NR1I3 gene mutant form inhibits the reaction [[phenanthrene results in increased glutathione metabolic process] which results in decreased abundance of Glutathione], in Liver (PMID 31181217)
- nuciferine inhibits the reaction [[lipopolysaccharide, E coli O55-B5 affects glutathione metabolic process] which results in decreased abundance of Glutathione], in Uterus (PMID 37734199)
- [ochratoxin A affects glutathione metabolic process] which results in decreased abundance of Glutathione, in Kidney (PMID 39053875)
- [O,O-diethyl O-3,5,6-trichloro-2-pyridyl phosphate results in increased glutathione metabolic process] which results in decreased abundance of Glutathione, in Hippocampus, Cell Line (PMID 32651842)
- [Ovalbumin affects glutathione metabolic process] which results in decreased abundance of Glutathione, in Lung (PMID 33146439)
- [Ovalbumin affects glutathione metabolic process] which results in decreased abundance of Glutathione (PMID 37195255)
- [[Oxygen deficiency co-treated with Glucose deficiency] results in increased glutathione metabolic process] which results in decreased abundance of Glutathione, in Hippocampus, Neurons, Cell Line, Transformed (PMID 29457851)
- [Ozone affects glutathione metabolic process] which results in increased abundance of Glutathione, in Lung (PMID 23766849)
- [Palmitic Acid affects glutathione metabolic process] which results in decreased abundance of Glutathione, in Chondrocytes, Cell Line, Tumor (PMID 38174997)
- [Paraquat affects glutathione metabolic process] which results in decreased abundance of Glutathione, in Lung (PMID 25579023, 28090784, 30744607)
- [Paraquat affects glutathione metabolic process] which results in decreased abundance of Glutathione, in Kidney (PMID 30562684)
- [Paraquat affects glutathione metabolic process] which results in decreased abundance of Glutathione, in Brain (PMID 28090784)
- [Paraquat affects glutathione metabolic process] which results in decreased abundance of Glutathione, in Liver (PMID 28090784)
- [Paraquat results in increased glutathione metabolic process] which results in decreased abundance of Glutathione, in Kidney (PMID 33838153)
- [Paraquat results in increased glutathione metabolic process] which results in increased oxidation of Glutathione, in Sciatic Nerve (PMID 27788593)
- [PARK7 protein affects glutathione metabolic process] which affects the abundance of Glutathione, in Brain (PMID 24936441)
- [Paroxetine affects glutathione metabolic process] which results in decreased abundance of Glutathione, in Testis (PMID 36740106)
- [Paroxetine affects glutathione metabolic process] which results in decreased abundance of Glutathione, in Epididymis (PMID 36740106)
- [Particulate Matter results in increased glutathione metabolic process] which results in decreased abundance of Glutathione, in Lymphocytes (PMID 27128347)
- [Particulate Matter results in increased glutathione metabolic process] which results in decreased abundance of Glutathione, in Lung (PMID 26735168)
- [Particulate Matter results in increased glutathione metabolic process] which results in decreased abundance of Glutathione, in Heart (PMID 35285579)
- [Patulin affects glutathione metabolic process] which results in decreased abundance of Glutathione, in Liver (PMID 26584762)
- [Patulin affects glutathione metabolic process] which results in decreased abundance of Glutathione, in Kidney (PMID 26584762)
- Patulin promotes the reaction [[Folic Acid affects glutathione metabolic process] which results in decreased abundance of Glutathione], in Kidney (PMID 35772596)
- [phenanthrene affects glutathione metabolic process] which results in decreased abundance of Glutathione, in Brain (PMID 34453960)
- [phenanthrene results in increased glutathione metabolic process] which results in decreased abundance of Glutathione, in Liver (PMID 31181217)
- [phenylhydrazine results in increased glutathione metabolic process] which results in decreased abundance of Glutathione, in Liver (PMID 30626086)
- [Phloretin co-treated with biochanin A co-treated with coenzyme Q10] inhibits the reaction [[[sodium arsenite co-treated with Potassium Dichromate] affects glutathione metabolic process] which results in decreased abundance of Glutathione], in Liver (PMID 39177155)
- Phloretin inhibits the reaction [[[sodium arsenite results in increased abundance of Arsenic] which affects glutathione metabolic process] which results in decreased abundance of Glutathione], in Lung (PMID 33410021)
- picein inhibits the reaction [[erastin affects glutathione metabolic process] which results in decreased abundance of Glutathione], in Bone Marrow, Mesenchymal Stem Cells, Cells, Cultured (PMID 38727095)
- Pioglitazone inhibits the reaction [[[Cadmium Chloride results in increased abundance of Cadmium] which affects glutathione metabolic process] which results in decreased abundance of Glutathione], in Hippocampus (PMID 32735850)
- [[Plant Extracts co-treated with sodium arsenite] affects glutathione metabolic process] which results in increased abundance of Glutathione, in Liver (PMID 27723467)
- Plant Extracts inhibits the reaction [[Acetaminophen affects glutathione metabolic process] which results in decreased abundance of Glutathione], in Liver (PMID 32677766)
- Plant Extracts inhibits the reaction [[Aflatoxin B1 affects glutathione metabolic process] which results in decreased abundance of Glutathione], in Liver (PMID 20737424)
- Plant Extracts inhibits the reaction [[Benzo(a)pyrene affects glutathione metabolic process] which results in decreased abundance of Glutathione], in Lung (PMID 28032951)
- Plant Extracts inhibits the reaction [[Malathion affects glutathione metabolic process] which results in decreased abundance of Glutathione], in T-Lymphocytes (PMID 32120800)
- Plant Extracts inhibits the reaction [[phenylhydrazine results in increased glutathione metabolic process] which results in decreased abundance of Glutathione], in Liver (PMID 30626086)
- Plant Extracts inhibits the reaction [[sodium arsenite affects glutathione metabolic process] which results in decreased abundance of Glutathione], in Liver (PMID 24478546)
- [Plant Preparations results in increased glutathione metabolic process] which results in decreased abundance of Glutathione, in Liver (PMID 29643811)
- PLIN4 protein promotes the reaction [[Sevoflurane affects glutathione metabolic process] which results in decreased abundance of Glutathione], in Hippocampus, Neurons, Cell Line, Transformed (PMID 39182851)
- Polyphenols inhibits the reaction [[Malathion affects glutathione metabolic process] which results in decreased abundance of Glutathione], in T-Lymphocytes (PMID 32120800)
- Polystyrenes promotes the reaction [[Lipopolysaccharides results in increased glutathione metabolic process] which results in decreased abundance of Glutathione], in Spleen (PMID 35833596)
- PON1 protein inhibits the reaction [[Dichlorvos affects glutathione metabolic process] which results in decreased abundance of Glutathione], in Liver (PMID 25891459)
- [potassium bromate results in increased glutathione metabolic process] which results in decreased abundance of Glutathione, in Liver (PMID 26296324)
- [[potassium chromate(VI) results in increased abundance of chromium hexavalent ion] which affects glutathione metabolic process] which results in increased abundance of Glutathione, in Brain (PMID 40016168)
- [[potassium chromate(VI) results in increased abundance of chromium hexavalent ion] which affects glutathione metabolic process] which results in increased abundance of Glutathione, in Kidney (PMID 40016168)
- PPARG protein affects the reaction [NFATC4 protein affects the reaction [[Ethanol affects glutathione metabolic process] which results in decreased abundance of Glutathione]], in Liver (PMID 34192554)
- PRKCD gene mutant form inhibits the reaction [[tributyltin results in increased glutathione metabolic process] which results in decreased abundance of Glutathione], in Hippocampus (PMID 25895139)
- PRKCD protein affects the reaction [[Dextromethorphan affects glutathione metabolic process] which affects the abundance of Glutathione], in Prefrontal Cortex (PMID 34740715)
- [propylene dichloride results in increased glutathione metabolic process] which results in increased abundance of Glutathione, in Liver (PMID 37326970)
- [protocatechuic acid affects glutathione metabolic process] which results in increased abundance of Glutathione, in Cerebral Cortex (PMID 33497687)
- protocatechuic acid inhibits the reaction [[sodium arsenite affects glutathione metabolic process] which results in decreased abundance of Glutathione], in Cerebral Cortex (PMID 33497687)
- pterostilbene inhibits the reaction [[Ethanol results in increased glutathione metabolic process] which results in increased oxidation of Glutathione], in Liver, Hepatocytes (PMID 34405320)
- pyrazole promotes the reaction [[triptolide affects glutathione metabolic process] which results in decreased abundance of Glutathione], in Liver (PMID 34758665)
- pyrrolidine dithiocarbamic acid inhibits the reaction [[[Folic Acid co-treated with Sodium Bicarbonate] affects glutathione metabolic process] which results in decreased abundance of Glutathione], in Kidney (PMID 25559736)
- Quercetin analog inhibits the reaction [[Indomethacin affects glutathione metabolic process] which results in decreased abundance of Glutathione], in Stomach (PMID 38447874)
- Quercetin inhibits the reaction [[Carbon Tetrachloride affects glutathione metabolic process] which results in increased abundance of Glutathione], in Liver (PMID 25471833)
- Quercetin inhibits the reaction [[[Dietary Fats co-treated with Dietary Sucrose] affects glutathione metabolic process] which results in decreased abundance of Glutathione], in Liver (PMID 21462320)
- Quercetin inhibits the reaction [[Indomethacin affects glutathione metabolic process] which results in decreased abundance of Glutathione], in Stomach (PMID 38447874)
- Quercetin inhibits the reaction [[ochratoxin A affects glutathione metabolic process] which results in decreased abundance of Glutathione], in Kidney (PMID 39053875)
- resolvin D1 analog inhibits the reaction [[Paraquat affects glutathione metabolic process] which results in decreased abundance of Glutathione], in Kidney (PMID 30562684)
- [Resveratrol affects glutathione metabolic process] which results in increased abundance of Glutathione, in Brain (PMID 25952010)
- [Resveratrol affects glutathione metabolic process] which results in increased abundance of Glutathione, in Muscle, Skeletal (PMID 25952010)
- [Resveratrol affects glutathione metabolic process] which results in increased abundance of Glutathione, in Liver (PMID 25952010)
- [Resveratrol co-treated with Tetracyclines] inhibits the reaction [[Paraquat affects glutathione metabolic process] which results in decreased abundance of Glutathione], in Brain (PMID 28090784)
- [Resveratrol co-treated with Tetracyclines] inhibits the reaction [[Paraquat affects glutathione metabolic process] which results in decreased abundance of Glutathione], in Liver (PMID 28090784)
- [Resveratrol co-treated with Tetracyclines] inhibits the reaction [[Paraquat affects glutathione metabolic process] which results in decreased abundance of Glutathione], in Lung (PMID 28090784)
- Resveratrol inhibits the reaction [[Acetaminophen results in increased glutathione metabolic process] which results in decreased abundance of Glutathione], in Liver (PMID 25956474)
- Resveratrol inhibits the reaction [[Acrolein affects glutathione metabolic process] which results in decreased abundance of Glutathione], in Insulin-Secreting Cells, Cell Line (PMID 34813903)
- Resveratrol inhibits the reaction [[Arginine results in increased glutathione metabolic process] which results in decreased abundance of Glutathione], in Pancreas (PMID 34423886)
- Resveratrol inhibits the reaction [[Ceruletide results in increased glutathione metabolic process] which results in decreased abundance of Glutathione], in Pancreas (PMID 34423886)
- Resveratrol inhibits the reaction [[Iron-Dextran Complex results in increased glutathione metabolic process] which results in decreased abundance of Glutathione], in Liver (PMID 34044072)
- Resveratrol inhibits the reaction [[Paraquat affects glutathione metabolic process] which results in decreased abundance of Glutathione], in Liver (PMID 28090784)
- Resveratrol inhibits the reaction [[Paraquat affects glutathione metabolic process] which results in decreased abundance of Glutathione], in Lung (PMID 28090784)
- rhodioloside inhibits the reaction [[furan affects glutathione metabolic process] which results in decreased abundance of Glutathione], in Liver (PMID 34450210)
- rhyncophylline inhibits the reaction [[Paraquat results in increased glutathione metabolic process] which results in decreased abundance of Glutathione], in Kidney (PMID 33838153)
- Rosiglitazone inhibits the reaction [[Acetaminophen affects glutathione metabolic process] which results in decreased abundance of Glutathione], in Liver (PMID 27866976)
- Rosiglitazone inhibits the reaction [[Acrolein affects glutathione metabolic process] which results in decreased abundance of Glutathione], in Insulin-Secreting Cells, Cell Line (PMID 34813903)
- rostafuroxin affects the reaction [[Dextromethorphan affects glutathione metabolic process] which affects the abundance of Glutathione], in Prefrontal Cortex (PMID 34740715)
- [Rotenone affects glutathione metabolic process] which results in decreased abundance of Glutathione, in Brain, Neurons, Cell Line (PMID 29665408)
- [Rotenone affects glutathione metabolic process] which results in decreased abundance of Glutathione, in Brain (PMID 31820278)
- rottlerin affects the reaction [[Dextromethorphan affects glutathione metabolic process] which affects the abundance of Glutathione], in Prefrontal Cortex (PMID 34740715)
- rottlerin inhibits the reaction [[trimethyltin results in increased glutathione metabolic process] which results in decreased abundance of Glutathione], in Hippocampus (PMID 25895139)
- ruscogenin inhibits the reaction [[IL1B protein affects glutathione metabolic process] which results in decreased abundance of Glutathione], in Cartilage, Chondrocytes, Cells, Cultured (PMID 38122922)
- Rutin inhibits the reaction [[Cisplatin affects glutathione metabolic process] which results in decreased abundance of Glutathione], in Ovarian Follicle (PMID 33031932)
- salecan inhibits the reaction [[Carbon Tetrachloride results in increased glutathione metabolic process] which results in decreased abundance of Glutathione], in Liver (PMID 21725986)
- salinomycin inhibits the reaction [[[Hypoxanthine co-treated with potassium oxonate] affects glutathione metabolic process] which results in decreased abundance of Glutathione], in Serum (PMID 39222901)
- salinomycin inhibits the reaction [[[Hypoxanthine co-treated with potassium oxonate] affects glutathione metabolic process] which results in decreased abundance of Glutathione], in Kidney (PMID 39222901)
- salinomycin inhibits the reaction [[Uric Acid affects glutathione metabolic process] which results in decreased abundance of Glutathione], in Kidney Tubules, Epithelial Cells (PMID 39222901)
- salvianolic acid A inhibits the reaction [[[sodium arsenite results in increased abundance of Arsenic] which affects glutathione metabolic process] which results in decreased abundance of Glutathione], in Tissues (PMID 37879473)
- salvianolic acid B inhibits the reaction [[[Air Pollutants results in increased abundance of Particulate Matter] which affects glutathione metabolic process] which results in decreased abundance of Glutathione], in Lung (PMID 35795853)
- [Scopolamine affects glutathione metabolic process] which results in decreased abundance of Glutathione, in Brain (PMID 34371027)
- selenomethylselenocysteine inhibits the reaction [[Diethylhexyl Phthalate affects glutathione metabolic process] which results in decreased abundance of Glutathione], in Testis (PMID 39360521)
- selenomethylselenocysteine inhibits the reaction [[mono-(2-ethylhexyl)phthalate affects glutathione metabolic process] which results in decreased abundance of Glutathione], in Sertoli Cells, Cell Line, Transformed (PMID 39360521)
- [Sevoflurane affects glutathione metabolic process] which results in decreased abundance of Glutathione, in Hippocampus, Neurons, Cell Line, Transformed (PMID 39182851)
- Sildenafil Citrate inhibits the reaction [[Paroxetine affects glutathione metabolic process] which results in decreased abundance of Glutathione], in Epididymis (PMID 36740106)
- [Silicon Dioxide affects glutathione metabolic process] which results in decreased abundance of Glutathione, in Lung (PMID 33428986)
- [Silicon Dioxide affects glutathione metabolic process] which results in decreased abundance of Glutathione, in RAW 264.7 Cells, Macrophages (PMID 37075931)
- Silicon Dioxide inhibits the reaction [[erastin affects glutathione metabolic process] which results in increased abundance of Glutathione], in RAW 264.7 Cells, Macrophages (PMID 37075931)
- Silicon Dioxide inhibits the reaction [[ferrostatin-1 affects glutathione metabolic process] which results in increased abundance of Glutathione], in RAW 264.7 Cells, Macrophages (PMID 37075931)
- Silicon Dioxide inhibits the reaction [[N-butyloxycarbonyl-methionyl-aspartyl-glycyl-cysteinyl-glutamyl-leucine affects glutathione metabolic process] which results in increased abundance of Glutathione], in RAW 264.7 Cells, Macrophages (PMID 37075931)
- Silicon Dioxide promotes the reaction [[WNT5A protein affects glutathione metabolic process] which results in decreased abundance of Glutathione], in RAW 264.7 Cells, Macrophages (PMID 37075931)
- [Silver Compounds results in increased glutathione metabolic process] which results in decreased abundance of Glutathione, in Hippocampus, Mitochondria (PMID 29550386)
- Silymarin inhibits the reaction [[Carbon Tetrachloride affects glutathione metabolic process] which results in decreased abundance of Glutathione], in Liver (PMID 32956689)
- Silymarin inhibits the reaction [[Carbon Tetrachloride results in increased glutathione metabolic process] which results in decreased abundance of Glutathione], in Liver (PMID 29250925)
- Silymarin inhibits the reaction [[Doxorubicin affects glutathione metabolic process] which results in decreased abundance of Glutathione], in Liver (PMID 36811345)
- Silymarin inhibits the reaction [[[Lipopolysaccharides co-treated with Galactosamine] results in increased glutathione metabolic process] which results in decreased abundance of Glutathione], in Liver (PMID 35691465)
- SIRT1 protein affects the reaction [[Doxorubicin affects glutathione metabolic process] which results in decreased abundance of Glutathione], in Heart (PMID 37030624)
- SIRT1 protein inhibits the reaction [[tert-Butyl Alcohol results in increased glutathione metabolic process] which results in decreased abundance of Glutathione], in Hippocampus, Neurons, Cell Line (PMID 29134718)
- [Smoke results in increased glutathione metabolic process] which results in decreased abundance of Glutathione, in Lung (PMID 29100208)
- SOD3 protein inhibits the reaction [[Particulate Matter results in increased glutathione metabolic process] which results in decreased abundance of Glutathione], in Lymphocytes (PMID 27128347)
- [sodium aescinate affects glutathione metabolic process] which results in decreased abundance of Glutathione, in Kidney (PMID 38364601)
- [sodium arsenate results in increased glutathione metabolic process] which results in decreased abundance of Glutathione, in Testis (PMID 30503583)
- [sodium arsenite affects glutathione metabolic process] which affects the abundance of Glutathione, in Cerebral Cortex (PMID 32194376)
- [sodium arsenite affects glutathione metabolic process] which results in decreased abundance of Glutathione, in Liver (PMID 24478546)
- [sodium arsenite affects glutathione metabolic process] which results in decreased abundance of Glutathione, in Cells (PMID 28365685)
- [sodium arsenite affects glutathione metabolic process] which results in decreased abundance of Glutathione, in Testis (PMID 33242462)
- [sodium arsenite affects glutathione metabolic process] which results in decreased abundance of Glutathione, in Cerebral Cortex (PMID 33497687)
- [sodium arsenite affects glutathione metabolic process] which results in increased abundance of Glutathione, in Liver (PMID 26473898, 28283972, 36557995)
- [sodium arsenite affects glutathione metabolic process] which results in increased abundance of Glutathione, in Kidney (PMID 26473898)
- [sodium arsenite affects glutathione metabolic process] which results in increased abundance of Glutathione, in Leydig Cells, Cell Line (PMID 30207182)
- [sodium arsenite affects glutathione metabolic process] which results in increased abundance of Glutathione, in Sertoli Cells, Cell Line (PMID 30207182)
- [sodium arsenite affects glutathione metabolic process] which results in increased abundance of Glutathione, in Corpus Striatum (PMID 32194376)
- [sodium arsenite affects glutathione metabolic process] which results in increased abundance of Glutathione, in Cerebellum (PMID 32194376, 39720976)
- [[sodium arsenite co-treated with Potassium Dichromate] affects glutathione metabolic process] which results in decreased abundance of Glutathione, in Brain (PMID 35547012)
- [[sodium arsenite co-treated with Potassium Dichromate] affects glutathione metabolic process] which results in decreased abundance of Glutathione, in Liver (PMID 39177155)
- sodium arsenite inhibits the reaction [[Dietary Fats affects glutathione metabolic process] which results in decreased abundance of Glutathione], in Liver (PMID 28283972)
- [[sodium arsenite results in increased abundance of Arsenic] which affects glutathione metabolic process] which results in decreased abundance of Glutathione, in Lung (PMID 33410021)
- [[sodium arsenite results in increased abundance of Arsenic] which affects glutathione metabolic process] which results in decreased abundance of Glutathione, in Liver (PMID 31350662)
- [[sodium arsenite results in increased abundance of Arsenic] which affects glutathione metabolic process] which results in decreased abundance of Glutathione, in Kidney (PMID 31350662)
- [[sodium arsenite results in increased abundance of Arsenic] which affects glutathione metabolic process] which results in decreased abundance of Glutathione, in Colon (PMID 38881217)
- [[sodium arsenite results in increased abundance of Arsenic] which affects glutathione metabolic process] which results in decreased abundance of Glutathione, in Tissues (PMID 37879473)
- [[[sodium arsenite results in increased abundance of Arsenic] which co-treated with biochanin A] affects glutathione metabolic process] which affects the abundance of Glutathione, in Liver (PMID 33410021)
- [[[sodium arsenite results in increased abundance of Arsenic] which co-treated with biochanin A] affects glutathione metabolic process] which results in increased abundance of Glutathione, in Kidney (PMID 33410021)
- [[[sodium arsenite results in increased abundance of Arsenic] which co-treated with biochanin A] affects glutathione metabolic process] which results in increased abundance of Glutathione, in Brain (PMID 33410021)
- [[[sodium arsenite results in increased abundance of Arsenic] which co-treated with epigallocatechin gallate] affects glutathione metabolic process] which results in increased abundance of Glutathione, in Liver (PMID 33410021)
- [[[sodium arsenite results in increased abundance of Arsenic] which co-treated with epigallocatechin gallate] affects glutathione metabolic process] which results in increased abundance of Glutathione, in Kidney (PMID 33410021)
- [[[sodium arsenite results in increased abundance of Arsenic] which co-treated with epigallocatechin gallate] affects glutathione metabolic process] which results in increased abundance of Glutathione, in Testis (PMID 33410021)
- [[[sodium arsenite results in increased abundance of Arsenic] which co-treated with epigallocatechin gallate] affects glutathione metabolic process] which results in increased abundance of Glutathione, in Brain (PMID 33410021)
